myh7ba (ZFIN:ZDB-GENE-100914-2)
Organism: Danio rerio
Type: Gene Ontology causal activity model

Annotated activities:
- myh7ba acts causally upstream of or within muscle cell development [mutant phenotype: PMID 21880783]